MNXR172887: tryptophan 2,3-dioxygenase

Reaction: Tryptophan 2,3-dioxygenase (MNXM1100216) + Fe(2+) (MNXM1370983) + heme b (MNXM249) + L-tryptophan (MNXM741553) = Enzyme-ferrous Fe(II) heme-Tryptophan complex (MNXM1100217)
Not balanced or not checked.
EC numbers: 1.13.11.11 (tryptophan 2,3-dioxygenase)

The same reaction in each source database:
- SABIO-RK 15113: L-Tryptophan + Fe2+ + Heme + Tryptophan 2,3-dioxygenase = Enzyme-ferrous Fe(II) heme-Tryptophan complex
